dsl-7
Organism: Caenorhabditis elegans

Receptors in cell-cell communication lists:
- glp-1 (Protein glp-1): listed by Armingol 2022; Notch signaling; membrane-bound; DLL to Notch; literature supported
- lin-12 (Protein lin-12): listed by Armingol 2022; Notch signaling; membrane-bound; DLL to Notch; literature supported